sulfate reduction I (assimilatory) (SO4ASSIM-PWY)

Organism: Pseudomonas aeruginosa PAO1
Source: PAMDB

Proteins
Phosphoadenosine phosphosulfate reductase (cysH, PA1756); Sulfite reductase [NADPH] hemoprotein beta-component (cysI, PA1838); Sulfate adenylyltransferase subunit 2 (cysD, PA4443); Sulfate adenylyltransferase subunit 1 (cysN, PA4442); Adenylyl-sulfate kinase (cysC, PA1393)

Metabolites
ADP; ATP; sulfate; adenosine+5%27-phosphosulfate; diphosphate; adenosine+3%27,5%27-bisphosphate; phosphoadenosine-5%27-phosphosulfate; hydrogen+sulfide; NADP+; H2O; H+; sulfite; NADPH